A KEGG ortholog group

[Pathways]
RNA polymerase (map03020)
Nucleotide excision repair (map03420)
Cytosolic DNA-sensing pathway (map04623)
Huntington disease (map05016)

[Functional classification]
KEGG Orthology (KO) > Brite Hierarchies > Protein families: genetic information processing > Transcription machinery
KEGG Orthology (KO) > Brite Hierarchies > Protein families: genetic information processing > DNA repair and recombination proteins
Transcription machinery > Eukaryotic type > RNA polymerase II system > RNA polymerase II > Pol I, II, III common subunits
Transcription machinery > Eukaryotic type > RNA polymerase III system > RNA polymerase III > Pol I, II, III common subunits
Transcription machinery > Eukaryotic type > RNA polymerase I system > RNA polymerase I > Pol I, II, III common subunits
DNA repair and recombination proteins > Eukaryotic type > SSBR (single strand breaks repair) > NER (nucleotide excision repair) > TCR (transcription coupled repair) factors > DNA-directed RNA polymerase II complex
RNA polymerases [br01611.html] > RNA polymerases in prokaryotes and eukaryotes

This ortholog is DNA-directed RNA polymerases I, II, and III subunit RPABC3.
KEGG ortholog K03016
Symbol: RPABC3, RPB8, POLR2H

[Genes in model organisms]
Homo sapiens (human): POLR2H
Mus musculus (house mouse): Polr2h
Drosophila melanogaster (fruit fly): Polr2H
Caenorhabditis elegans (nematode): rpb-8
Saccharomyces cerevisiae (budding yeast): RPB8
Arabidopsis thaliana (thale cress): NRPB8A, NRPB8B
Rattus norvegicus (rat): 120098305, Polr2h
Danio rerio (zebrafish): polr2h
Schizosaccharomyces pombe (fission yeast): rpb8
Oryza sativa japonica (Japanese rice): 4334766, 4341946

[References]
McKune K et al. Six human RNA polymerase subunits functionally substitute for their yeast counterparts. Mol Cell Biol 15:6895-900 (1995) PMID:8524256
Kershnar E et al. Immunoaffinity purification and functional characterization of human transcription factor IIH and RNA polymerase II from clonal cell lines that conditionally express epitope-tagged subunits of the multiprotein complexes. J Biol Chem 273:34444-53 (1998) PMID:9852112
Engel C et al. RNA polymerase I structure and transcription regulation. Nature 502:650-5 (2013) doi:10.1038/nature12712
